LINC02870 (Homo sapiens): relations recorded in Comparative Toxicogenomics Database

LINC02870 is affected by 17beta-estradiol [PMID 23019147]; N(alpha)-methyl-L-tryptophan [PMID 31054353]; Resveratrol [PMID 23557933]; S-(1,2-dichlorovinyl)-L-cysteine [PMID 35811015]; aristolochic acid A [PMID 33212167]; benzo[a]pyrene [PMID 27901495]; lipopolysaccharide [PMID 35811015]; sodium arsenite [PMID 34032870]; valproic acid [PMID 29154799].